MNXR171827: reaction in the MetaNetX namespace

Reaction: 2 Fe(II)-[cytochrome c] (MNXM1090057) + ouabain (MNXM1106142) = 2 Fe(III)-[cytochrome c] (MNXM1090881) + dihydroouabain (MNXM485487)
Not balanced or not checked.
Compounds:
- Fe(II)-[cytochrome c] (MNXM1090057; rheaG:10350)
- ouabain (MNXM1106142; chebi:145798), C29H43O12, charge -1, SMILES C[C@@H]1O[C@@H](O[C@H]2C[C@@H](O)[C@]3(CO)[C@H]4[C@H](O)C[C@]5(C)[C@@H](C6=CC(=O)O[CH-]6)CC[C@]5(O)[C@@H]4CC[C@]3(O)C2)[C@H](O)[C@H](O)[C@H]1O
- Fe(III)-[cytochrome c] (MNXM1090881; rheaG:14399)
- dihydroouabain (MNXM485487; chebi:131146), C29H46O12, charge 0, SMILES C[C@@H]1O[C@@H](O[C@H]2C[C@@H](O)[C@]3(CO)[C@H]4[C@H](O)C[C@]5(C)[C@@H](C6COC(=O)C6)CC[C@]5(O)[C@@H]4CC[C@]3(O)C2)[C@H](O)[C@H](O)[C@H]1O

The same reaction in each source database:
- Rhea 62540: ouabain + 2 Fe(II)-[cytochrome c] + 3 H(+) = dihydroouabain + 2 Fe(III)-[cytochrome c]
